Text mining of the figure suggests these Homo sapiens genes: CXCL13, CXCR5, PDC, CD4, CD69, CD86

Caption: Migration of marginal zone precursor B cells regulated by type I interferon (IFN) and IL-17. This figure depicts our current view on the migration and migration arrest of CD86hi antigen-bearing marginal zone precursor B cells. Our results suggest that type I IFN produced by plasmacytoid dendritic cells (pDCs) in the marginal zone (MZ) provides a signal to upregulate CD69. This downregulates S1P1 and the S1P chemotactic response to favor the CXCL13-induced follicular entry of marginal zone precursor B cells. A second action in the germinal center (GC) results from production of CXCL13 by follicular dendritic cells (FDCs). CXCR5 is highly expressed on marginal zone precursors and CXCL13 from FDCs can attract these B cells into an active developing GC. A third action comes from IL-17 produced by T helper 17 cells (TH17) that were in the GC region. IL-17 signals through the NF-κB pathway in B cells to upregulate RGS. This locks the marginal zone precursor B cells into their position in the GC FDC region to interact with effector CXCR5+ CD4 T cells. Thus, the formation of spontaneous GCs in the spleens of BXD2 mice is highly associated with localized imbalance of cytokines that are normally invoked during immune responses. Such coupled effects of cytokines on different cells at different anatomic locations within a lymphoid organ may result in responses that are not predicted by the analysis of the effects the isolated cytokines on stationary cells (Ag: antigen; FDC: follicular dendritic cells; MZ: marginal zone; pDC: plasmacytoid dendritic cells; Rgs: regulators of G-protein signaling; S1P: sphingosine-1- phosphate; TH-17: T helper 17 cells)
Paper: Cytokine Regulation of B-Cell Migratory Behavior Favors Formation of Germinal Centers in Autoimmune Disease. John D. Mountz, et al. Discov Med. ;11(56):76-85. PMC3249418, Figure 3
Pathway figure: Migration of marginal zone precursor B cells regulated by type I interferon (IFN) and IL-17
